Sestrin2 protects against hypoxic nerve injury by regulating mitophagy through SESN2/AMPK pathway
Sestrin2 protects against hypoxic nerve injury by regulating mitophagy through SESN2/AMPK pathway. Cunyao Pan, et al. Front Mol Biosci. 2023;10:1266243. PMC10551140, F7

SESN2 upregulation activated mitophagy in PC12 cells by hypoxia treatment. Mitophagy receptor FUNDC1 plays a vital role in hypoxia-induced mitophagy. Moreover, SESN2 upregulation may function through synergistic regulation with other pathways, such as SESN2/AMPK, to mediate cellular adaptation to hypoxia. Therefore, SESN2 plays a critical role in regulating neural cell response to hypoxia.

Text mining of the figure suggests these Homo sapiens genes: MTOR, BNIP3L, BNIP3, NLRX1
